S-Nitroso-N-Acetylpenicillamine
Rattus norvegicus, Comparative Toxicogenomics Database, MeSH D026423

S-Nitroso-N-Acetylpenicillamine results in decreased expression of mRNA:
- Aqp3, Csrp3, Drgx, Eln, Fcgr2b, Fcgr2a, Ghrh, Got1, Hck, Itpka, Mme, Nfkb1, Pam, Rack1, Rplp0, Exoc6 (PMID 12102619)
- Sftpa1, Sftpb, Sftpc (PMID 15640287)

S-Nitroso-N-Acetylpenicillamine results in decreased expression of protein:
- Gnai2, Gnai3, Npr3 (PMID 16962941)
- Mapk1, Mapk3 (PMID 15640287)

S-Nitroso-N-Acetylpenicillamine results in increased secretion of protein:
- Calca (PMID 18052948)
- Edn1 (PMID 15640287)
- Vegfa (PMID 10613739)

S-Nitroso-N-Acetylpenicillamine results in increased phosphorylation of protein:
- Mapk1, Mapk3 (PMID 19252090)
- Vasp (PMID 11799084)

S-Nitroso-N-Acetylpenicillamine results in decreased phosphorylation of protein:
- Mapk1, Mapk3 (PMID 19252090)

S-Nitroso-N-Acetylpenicillamine results in decreased activity of protein:
- Casp3 (PMID 12006578)

S-Nitroso-N-Acetylpenicillamine results in increased expression of protein:
- Hmox1 (PMID 16439612)

S-Nitroso-N-Acetylpenicillamine results in decreased expression of promoter:
- Nos2 (PMID 15565661)

S-Nitroso-N-Acetylpenicillamine results in increased activity of protein:
- Prkg1 (PMID 11799084)

S-Nitroso-N-Acetylpenicillamine results in increased expression of mRNA:
- Vegfa (PMID 10613739)

Interactions in context:
- Carbon Dioxide inhibits the reaction [S-Nitroso-N-Acetylpenicillamine results in increased secretion of CALCA protein] (PMID 18052948)
- 8-Bromo Cyclic Adenosine Monophosphate inhibits the reaction [S-Nitroso-N-Acetylpenicillamine results in decreased expression of GNAI2 protein] (PMID 19252090)
- manganese(III)-tetrakis(4-benzoic acid)porphyrin inhibits the reaction [S-Nitroso-N-Acetylpenicillamine results in decreased expression of GNAI2 protein] (PMID 16962941)
- Uric Acid inhibits the reaction [S-Nitroso-N-Acetylpenicillamine results in decreased expression of GNAI2 protein] (PMID 16962941)
- 8-Bromo Cyclic Adenosine Monophosphate inhibits the reaction [S-Nitroso-N-Acetylpenicillamine results in decreased expression of GNAI3 protein] (PMID 19252090)
- manganese(III)-tetrakis(4-benzoic acid)porphyrin inhibits the reaction [S-Nitroso-N-Acetylpenicillamine results in decreased expression of GNAI3 protein] (PMID 16962941)
- Uric Acid inhibits the reaction [S-Nitroso-N-Acetylpenicillamine results in decreased expression of GNAI3 protein] (PMID 16962941)
- [S-Nitroso-N-Acetylpenicillamine co-treated with 2-tert-butylhydroquinone] results in increased expression of GSTA2 (PMID 15357004)
- 2-(2-amino-3-methoxyphenyl)-4H-1-benzopyran-4-one inhibits the reaction [S-Nitroso-N-Acetylpenicillamine results in increased phosphorylation of MAPK1 protein] (PMID 19252090)
- 8-Bromo Cyclic Adenosine Monophosphate inhibits the reaction [S-Nitroso-N-Acetylpenicillamine results in decreased phosphorylation of MAPK1 protein] (PMID 19252090)
- 2-(2-amino-3-methoxyphenyl)-4H-1-benzopyran-4-one inhibits the reaction [S-Nitroso-N-Acetylpenicillamine results in increased phosphorylation of MAPK3 protein] (PMID 19252090)
- 8-Bromo Cyclic Adenosine Monophosphate inhibits the reaction [S-Nitroso-N-Acetylpenicillamine results in decreased phosphorylation of MAPK3 protein] (PMID 19252090)
- [S-Nitroso-N-Acetylpenicillamine co-treated with PRKG1 protein alternative form] inhibits the reaction [Phenylephrine results in increased expression of NPPA mRNA] (PMID 11799084)
- 2-(2-amino-3-methoxyphenyl)-4H-1-benzopyran-4-one inhibits the reaction [S-Nitroso-N-Acetylpenicillamine results in decreased expression of NPR3 protein] (PMID 19252090)
- Bosentan inhibits the reaction [S-Nitroso-N-Acetylpenicillamine results in decreased expression of SFTPA1 mRNA] (PMID 15640287)
- PD 156707 inhibits the reaction [S-Nitroso-N-Acetylpenicillamine results in decreased expression of SFTPA1 mRNA] (PMID 15640287)
- Bosentan inhibits the reaction [S-Nitroso-N-Acetylpenicillamine results in decreased expression of SFTPB mRNA] (PMID 15640287)
- PD 156707 inhibits the reaction [S-Nitroso-N-Acetylpenicillamine results in decreased expression of SFTPB mRNA] (PMID 15640287)
- Bosentan inhibits the reaction [S-Nitroso-N-Acetylpenicillamine results in decreased expression of SFTPC mRNA] (PMID 15640287)
- PD 156707 inhibits the reaction [S-Nitroso-N-Acetylpenicillamine results in decreased expression of SFTPC mRNA] (PMID 15640287)
- [S-Nitroso-N-Acetylpenicillamine results in increased abundance of Nitric Oxide] which results in increased expression of and results in increased activity of SOD2 protein (PMID 14996425)
- [S-Nitroso-N-Acetylpenicillamine results in increased abundance of Nitric Oxide] which results in increased expression of SOD2 mRNA (PMID 14996425)
- S-Nitroso-N-Acetylpenicillamine inhibits the reaction [1-oleoyl-2-acetylglycerol results in increased activity of TRPC6 protein] (PMID 20177073)

Effects on cell and tissue processes:
- S-Nitroso-N-Acetylpenicillamine inhibits the reaction [Guanosine 5'-O-(3-Thiotriphosphate) inhibits the reaction [Colforsin results in increased activation of adenylate cyclase activity]], in Embryo, Mammalian, Aorta, Thoracic, Muscle, Smooth, Vascular, Cell Line (PMID 19252090)
- S-Nitroso-N-Acetylpenicillamine results in increased activation of adenylate cyclase activity, in Embryo, Mammalian, Aorta, Thoracic, Endothelial Cells, Cell Line (PMID 19252090)
- S-Nitroso-N-Acetylpenicillamine inhibits the reaction [AGT protein modified form results in decreased adenylate cyclase-activating G protein-coupled receptor signaling pathway], in Embryo, Mammalian, Muscle, Smooth, Vascular, Cell Line (PMID 16962941)
- S-Nitroso-N-Acetylpenicillamine inhibits the reaction [atrial natriuretic factor (4-23) results in decreased adenylate cyclase-activating G protein-coupled receptor signaling pathway], in Embryo, Mammalian, Muscle, Smooth, Vascular, Cell Line (PMID 16962941)
- S-Nitroso-N-Acetylpenicillamine inhibits the reaction [Guanosine 5'-O-(3-Thiotriphosphate) inhibits the reaction [Colforsin results in increased adenylate cyclase-activating G protein-coupled receptor signaling pathway]], in Embryo, Mammalian, Muscle, Smooth, Vascular, Cell Line (PMID 16962941)
- S-Nitroso-N-Acetylpenicillamine promotes the reaction [Colforsin results in increased adenylate cyclase-activating G protein-coupled receptor signaling pathway], in Embryo, Mammalian, Muscle, Smooth, Vascular, Cell Line (PMID 16962941)
- S-Nitroso-N-Acetylpenicillamine promotes the reaction [Guanosine 5'-O-(3-Thiotriphosphate) results in increased adenylate cyclase-activating G protein-coupled receptor signaling pathway], in Embryo, Mammalian, Muscle, Smooth, Vascular, Cell Line (PMID 16962941)
- S-Nitroso-N-Acetylpenicillamine promotes the reaction [Isoproterenol results in increased adenylate cyclase-activating G protein-coupled receptor signaling pathway], in Embryo, Mammalian, Muscle, Smooth, Vascular, Cell Line (PMID 16962941)
- S-Nitroso-N-Acetylpenicillamine promotes the reaction [Sodium Fluoride results in increased adenylate cyclase-activating G protein-coupled receptor signaling pathway], in Embryo, Mammalian, Muscle, Smooth, Vascular, Cell Line (PMID 16962941)
- S-Nitroso-N-Acetylpenicillamine results in decreased adenylate cyclase-activating G protein-coupled receptor signaling pathway, in Embryo, Mammalian, Muscle, Smooth, Vascular, Cell Line (PMID 16962941)
- 2-(2-amino-3-methoxyphenyl)-4H-1-benzopyran-4-one inhibits the reaction [S-Nitroso-N-Acetylpenicillamine inhibits the reaction [atrial natriuretic factor (4-23)NH2, de-Gln(18)-de-Ser(19)-de-Gly(20,22)-de-Leu(21)- results in increased adenylate cyclase-inhibiting G protein-coupled receptor signaling pathway]], in Embryo, Mammalian, Aorta, Thoracic, Muscle, Smooth, Vascular, Cell Line (PMID 19252090)
- S-Nitroso-N-Acetylpenicillamine inhibits the reaction [atrial natriuretic factor (4-23)NH2, de-Gln(18)-de-Ser(19)-de-Gly(20,22)-de-Leu(21)- results in increased adenylate cyclase-inhibiting G protein-coupled receptor signaling pathway], in Embryo, Mammalian, Aorta, Thoracic, Muscle, Smooth, Vascular, Cell Line (PMID 19252090)
- S-Nitroso-N-Acetylpenicillamine inhibits the reaction [NPR3 protein results in increased adenylate cyclase-inhibiting G protein-coupled receptor signaling pathway], in Embryo, Mammalian, Aorta, Thoracic, Muscle, Smooth, Vascular, Cell Line (PMID 19252090)
- [S-Nitroso-N-Acetylpenicillamine results in increased abundance of Nitric Oxide] which results in increased apoptotic DNA fragmentation, in Cerebral Cortex, Neurons, Cells, Cultured (PMID 8731160)
- [S-Nitroso-N-Acetylpenicillamine results in increased abundance of Nitric Oxide] which results in increased apoptotic DNA fragmentation, in Kidney Glomerulus, Mesangial Cells, Cells, Cultured (PMID 8982730)
- S-Nitroso-N-Acetylpenicillamine inhibits the reaction [Benzo(a)pyrene results in increased apoptotic process], in Liver, Epithelial Cells, Cell Line (PMID 26086121)
- S-Nitroso-N-Acetylpenicillamine inhibits the reaction [Glycochenodeoxycholic Acid results in increased apoptotic process], in Hepatocytes (PMID 12006578)
- [S-Nitroso-N-Acetylpenicillamine results in increased abundance of Nitric Oxide] which results in increased apoptotic process, in Cerebral Cortex, Neurons, Cells, Cultured (PMID 8731160)
- [S-Nitroso-N-Acetylpenicillamine results in increased abundance of Nitric Oxide] which results in increased apoptotic process, in Kidney Glomerulus, Mesangial Cells, Cells, Cultured (PMID 8982730)
- [S-Nitroso-N-Acetylpenicillamine results in increased abundance of Nitric Oxide] which results in increased apoptotic process, in Pulmonary Artery, Muscle, Smooth, Vascular, Cells, Cultured (PMID 9758726)
- S-Nitroso-N-Acetylpenicillamine results in increased apoptotic process, in Cell Line, Adrenal Medulla, Chromaffin Cells (PMID 9425011)
- [S-Nitroso-N-Acetylpenicillamine results in increased secretion of Nitric Oxide] which results in increased apoptotic process, in CD4-Positive T-Lymphocytes, Cell Line (PMID 9184692)
- Uric Acid inhibits the reaction [S-Nitroso-N-Acetylpenicillamine results in increased apoptotic process], in Cell Line, Adrenal Medulla, Chromaffin Cells (PMID 9425011)
- S-Nitroso-N-Acetylpenicillamine inhibits the reaction [benzyloxycarbonylleucyl-leucyl-leucine aldehyde results in increased cell death], in PC12 Cells (PMID 15725397)
- 1H-(1,2,4)oxadiazolo(4,3-a)quinoxalin-1-one inhibits the reaction [S-Nitroso-N-Acetylpenicillamine affects cGMP metabolic process], in Embryo, Mammalian, Muscle, Smooth, Vascular, Cell Line (PMID 16962941)
- 1H-(1,2,4)oxadiazolo(4,3-a)quinoxalin-1-one inhibits the reaction [[S-Nitroso-N-Acetylpenicillamine affects cGMP metabolic process] which results in increased abundance of Cyclic GMP], in Embryo, Mammalian, Muscle, Smooth, Vascular, Cell Line (PMID 16962941)
- S-Nitroso-N-Acetylpenicillamine affects cGMP metabolic process, in Embryo, Mammalian, Muscle, Smooth, Vascular, Cell Line (PMID 16962941)
- [S-Nitroso-N-Acetylpenicillamine affects cGMP metabolic process] which results in increased abundance of Cyclic GMP, in Embryo, Mammalian, Muscle, Smooth, Vascular, Cell Line (PMID 16962941)
- S-Nitroso-N-Acetylpenicillamine inhibits the reaction [Zinc results in increased membrane lipid catabolic process], in Brain (PMID 11165868)
- 1H-(1,2,4)oxadiazolo(4,3-a)quinoxalin-1-one inhibits the reaction [S-Nitroso-N-Acetylpenicillamine results in decreased monoatomic ion transport], in Urinary Bladder, Neurons, Afferent, Cells, Cultured (PMID 11431511)
- omega-Conotoxin GVIA inhibits the reaction [S-Nitroso-N-Acetylpenicillamine results in decreased monoatomic ion transport], in Urinary Bladder, Neurons, Afferent, Cells, Cultured (PMID 11431511)
- S-Nitroso-N-Acetylpenicillamine results in decreased monoatomic ion transport, in Urinary Bladder, Neurons, Afferent, Cells, Cultured (PMID 11431511)
- manganese(III)-tetrakis(4-benzoic acid)porphyrin inhibits the reaction [[[Xanthine co-treated with XDH protein] co-treated with S-Nitroso-N-Acetylpenicillamine] results in increased positive regulation of mitochondrial membrane potential], in Spermatogonia, Spermatocytes, Spermatids, Cells, Cultured (PMID 15545282)
- [[Xanthine co-treated with XDH protein] co-treated with S-Nitroso-N-Acetylpenicillamine] results in increased positive regulation of mitochondrial membrane potential, in Spermatogonia, Spermatocytes, Spermatids, Cells, Cultured (PMID 15545282)
- manganese(III)-tetrakis(4-benzoic acid)porphyrin inhibits the reaction [S-Nitroso-N-Acetylpenicillamine results in increased protein oxidation], in Muscle, Smooth, Vascular, Cells, Cultured (PMID 16962941)
- S-Nitroso-N-Acetylpenicillamine results in increased protein oxidation, in Muscle, Smooth, Vascular, Cells, Cultured (PMID 16962941)
- Uric Acid inhibits the reaction [S-Nitroso-N-Acetylpenicillamine results in increased protein oxidation], in Muscle, Smooth, Vascular, Cells, Cultured (PMID 16962941)
